Organism: Homo sapiens
Source: Vesiclepedia, tissue

Members (372):
- A2M, ABCA1, ABCC1, ACTA1, ACTB, ACTN1, ADCYAP1, AFP, AHCY, AHSG, ALB, ALDOA, AMOTL2, ANKHD1, ANXA1, ANXA2, ANXA5, APOA1, APOB, APOC3, APOE, ARF5, ARHGEF2, ARMCX1, ARPC3, ASB18, ASH1L, ASXL3, ATG16L1, ATG2B, ATP5MK, ATP8B1, ATRN, AURKB, BCL3, BEND5, BICRA, BMP1, BMPR1B, BPTF, C1QTNF3, C3, C5, CALB1, CALCRL, CALR, CAMSAP2, CAND1, CBLL2, CCDC60
- CCDC73, CCDC80, CD44, CD59, CDC25A, CDCA2, CDCA7L, CDH20, CDK13, CDK4, CEP97, CFAP210, CFH, CGRRF1, CIZ1, CLCF1, CMBL, CNGA1, CNOT1, COG2, COL12A1, COL13A1, COL1A1, COL1A2, COL6A1, COL6A2, COL6A3, COMP, COQ8B, CPA1, CRYBG1, CSF2RA, CSTF3, CTBS, CUSTOS, CXCL12, DENND1A, DENND4A, DGAT2L6, DNAH9, DNAJB4, DSCAM, DUSP29, EHD3, ELAC2, EML5, EML6, ENO1, ENPP3, ENTPD7
- EPC2, EPHX1, ERCC4, ERG28, ERI2, ETS1, EXTL2, F10, F13A1, F2, F5, FAM117A, FAM168A, FAM171B, FAM210A, FBLN1, FBN1, FGA, FGF18, FGF3, FLNA, FLT3, FN1, FNIP2, FRMPD3, GALK1, GAPDH, GC, GLB1L3, GNG12, GPRIN1, GSN, GTF2H1, H1-3, H2BC14, H3-4, HBB, HBD, HCFC2, HCN1, HEATR5A, HELZ, HJURP, HLA-B, HMMR, HSP90AA1, HSP90B1, HSPA5, HSPG2, HYDIN
- IGFALS, IGSF8, IL22RA1, IL25, INTS4, IP6K3, IQGAP1, ITGA4, ITGB1, ITIH2, ITIH3, KCNJ2, KIAA0232, KIAA1217, KIF20B, KNG1, KPNB1, KRT1, KRT10, KRT2, KRT39, KRT5, KRT9, L3MBTL3, LAMB1, LAP3, LDB1, LGALS3BP, LHFPL3, LONP1, LONRF2, LPAR6, LRP1, LTF, LUM, LY75, MACF1, MACROD1, MAP2, MAST3, MCOLN2, MED16, MFGE8, MIGA2, MKLN1, MS4A10, MSN, MYB, MYH4, MYH9
- MYL6, MYLK, MYO18B, NAE1, NCR1, NEFL, NGEF, NID1, NLRP13, NOL4, NOTCH3, NTF3, NTMT1, NUS1, OGG1, OR10A7, OR51F1, ORC1, ORC5, OSBPL7, OSGEP, P4HB, PARP8, PCOLCE, PDIA3, PENK, PFKFB1, PGAM1, PGK1, PHF10, PHIP, PIK3R4, PIWIL1, PKM, PLCL1, PLG, PNCK, PNPLA8, POSTN, PPP2R3C, PRDM9, PREX1, PRPF31, PRPF38A, PSMA3, PSMA8, PSMB5, PSMB6, PSMB7, PTPRK
- PTX3, PUSL1, PXDN, PXK, PYROXD1, RAB10, RAD54L2, RBL1, REST, RFX8, RGPD6, RHPN2, RIMKLA, RNF217, RPL35, S100A11, SACS, SALL4, SDCBP, SEMA4G, SEMA6D, SERPINA7, SERPINB10, SERPINC1, SERPINF1, SERPINF2, SH3BGRL3, SHISA7, SLC12A7, SLC13A4, SLC35A1, SLC45A2, SLC9C2, SMC4, SMTN, SNRPB2, SNTB2, SPATA7, SPC25, SPOUT1, SPP1, SPP2, ST13, STAB2, SUPT6H, SYNJ1, TANC1, TARBP2, TASOR, TASOR2
- TBL2, TBL3, TBPL1, TBX20, TCEA3, TET1, TEX2, TF, TGFBR1, THAP11, THBS1, THY1, TIAL1, TIMP1, TKT, TLN1, TMEM117, TMTC3, TNC, TNFAIP3, TP53, TPD52L1, TPI1, TPM3, TRAF3, TRAPPC12, TTN, TTYH3, TUBA1B, TUBB, TUBB1, TUBB2A, TYK2, UBE2V2, UBQLNL, UGT2A3, UHRF2, UNC13C, VAMP5, VAT1, VCAN, VEPH1, VIM, VTN, WWC2, XKR3, XPO5, YWHAB, YWHAE, ZDHHC19
- ZDHHC23, ZMYM3, ZMYM4, ZNF143, ZNF268, ZNF333, ZNF416, ZNF486, ZNF510, ZNF516, ZNF599, ZNF607, ZNF646, ZNF671, ZNF729, ZNF74, ZNF770, ZNF778, ZNF808, ZNF841, ZNF865, ZNF98

Category: Placental mesenchymal stem cells